# 4-(Methylnitrosamino)-1-(3-pyridyl-N-oxide)-1-butanol
KEGG compound C19603
Also called: NNAL-N-oxide

Properties
Formula: C10H15N3O3
Exact mass: 225.1113
Mol weight: 225.24

Reactions
4-(Methylnitrosamino)-1-(3-pyridyl)-1-butanol <=> 4-(Methylnitrosamino)-1-(3-pyridyl-N-oxide)-1-butanol (R09430)

Pathways
Metabolism of xenobiotics by cytochrome P450 (map00980)
Chemical carcinogenesis - DNA adducts (map05204)

Cross-references
CAS: 85352-99-4
PubChem: 124490272
ChEBI: 82589
